Ubiquinone and other terpenoid-quinone biosynthesis in Saccharomyces cerevisiae S288C
Subsystem of Smallbone2013 - Yeast metabolic model with modular rate law, merged with Pritchard 2002 (BioModels BIOMD0000000473), a genome-scale metabolic model of Saccharomyces cerevisiae S288C. It holds 1 reaction.
The model assigns no subsystems; reactions are grouped by the KEGG pathway of their KEGG reaction, so a group may be only a fragment of its pathway.

reaction | equation | compartment | EC | gene rule | PMID
tyrosine transaminase | 3-(4-hydroxyphenyl)pyruvate + L-glutamate <=> 2-oxoglutarate + L-tyrosine | cell | - | - | -